starch degradation IV

4 reactions in ModelSEED biochemistry, ordered through shared intermediates.

1. cyclodextrin glucanotransferase (rxn22506): Starch <=> Cyclodextrins. EC 2.4.1.19
2. cyclomaltodextrin dextrin-hydrolase (decyclizing) (rxn19335): H2O + Cyclodextrins <=> Maltodextrins. EC 3.2.1.54
3. maltodextrinase (rxn22513): H2O + H+ + Maltodextrins <=> Maltose + alpha-D-Glucose. EC 3.2.1.-
4. unnamed reaction (rxn43391): H2O + Maltodextrins <=> D-Glucose + Maltose

Classes: Starch Degradation; Polysaccharide Degradation; Polymeric Compound Degradation; Carbohydrate Degradation; Degradation/Utilization/Assimilation